4-aminophenol
Mesocricetus auratus, Comparative Toxicogenomics Database, MeSH C026729

Interactions in context:
- NAT1 protein results in increased acetylation of 4-aminophenol (PMID 8425184)
- NAT2 protein results in increased acetylation of 4-aminophenol (PMID 8425184)
